conserved hypothetical protein (PA1527)

Organism: Pseudomonas aeruginosa PAO1
Location: Cytoplasmic
General function: chromosome organization, sister chromatid cohesion, chromosome condensation
Specific function: protein binding, ATP binding

Gene Ontology:
Component: chromosome
Function: protein binding; ATP binding
Process: chromosome organization; sister chromatid cohesion; chromosome condensation